Streptozocin (part 23 of 25)
Rattus norvegicus, Comparative Toxicogenomics Database, MeSH D013311

- [Streptozocin co-treated with Dietary Fats] promotes the reaction [AGT protein modified form results in increased positive regulation of vasoconstriction], in Aorta, Thoracic (PMID 28946194)
- Streptozocin inhibits the reaction [Acetylcholine inhibits the reaction [Phenylephrine results in increased positive regulation of vasoconstriction]], in Aorta (PMID 27131411)
- Streptozocin inhibits the reaction [AGT protein modified form inhibits the reaction [Phenylephrine results in increased positive regulation of vasoconstriction]], in Penis, Blood Vessels (PMID 28299329)
- Streptozocin inhibits the reaction [Carbachol inhibits the reaction [Phenylephrine results in increased positive regulation of vasoconstriction]], in Penis, Blood Vessels (PMID 28299329)
- Streptozocin promotes the reaction [Phenylephrine results in increased positive regulation of vasoconstriction], in Aorta (PMID 27131411)
- Cannabidiol inhibits the reaction [Streptozocin results in increased post-translational protein modification], in Blood (PMID 31499052)
- Cannabidiol inhibits the reaction [[Streptozocin results in increased post-translational protein modification] which results in increased abundance of Fructosamine], in Blood (PMID 31499052)
- Streptozocin results in increased post-translational protein modification, in Blood (PMID 31499052)
- [Streptozocin results in increased post-translational protein modification] which results in increased abundance of Fructosamine, in Blood (PMID 31499052)
- geraniol inhibits the reaction [Streptozocin results in decreased prostate gland epithelium morphogenesis], in Serum (PMID 28904557)
- gingerol inhibits the reaction [Streptozocin results in decreased prostate gland epithelium morphogenesis], in Serum (PMID 28904557)
- Streptozocin results in decreased prostate gland epithelium morphogenesis, in Serum (PMID 28904557)
- zingerone inhibits the reaction [Streptozocin results in decreased prostate gland epithelium morphogenesis], in Serum (PMID 28904557)
- benphothiamine inhibits the reaction [Streptozocin results in increased protein kinase C activity], in Retina (PMID 12592403)
- Streptozocin results in increased protein kinase C activity, in Retina (PMID 12592403)
- Curcumin inhibits the reaction [Streptozocin results in increased protein modification process], in Pancreas (PMID 25541178)
- Plant Extracts inhibits the reaction [Streptozocin results in increased protein modification process], in Blood (PMID 26616445)
- Polysaccharides inhibits the reaction [Streptozocin results in increased protein modification process], in Blood (PMID 26616445)
- Streptozocin results in increased protein modification process, in Pancreas (PMID 25541178)
- Streptozocin results in increased protein modification process, in Blood (PMID 26616445)
- 5,3'-dihydroxy-3,6,7,4',5'-pentamethoxyflavone inhibits the reaction [Streptozocin results in increased protein oxidation], in Retina (PMID 25986969)
- Chlorpyrifos promotes the reaction [Streptozocin results in increased protein oxidation], in Heart (PMID 31400774)
- crocin inhibits the reaction [Streptozocin results in increased protein oxidation], in Kidney (PMID 29409856)
- Dronabinol inhibits the reaction [[Streptozocin co-treated with Niacinamide] results in increased protein oxidation], in Kidney (PMID 31081965)
- geraniol inhibits the reaction [Streptozocin results in increased protein oxidation], in Sciatic Nerve, Cytosol (PMID 24752916)
- geraniol inhibits the reaction [Streptozocin results in increased protein oxidation], in Neocortex (PMID 24752916)
- geraniol inhibits the reaction [Streptozocin results in increased protein oxidation], in Cerebellum (PMID 24752916)
- geraniol inhibits the reaction [Streptozocin results in increased protein oxidation], in Corpus Striatum (PMID 24752916)
- Glyburide inhibits the reaction [Streptozocin results in increased protein oxidation], in Pancreas (PMID 29223569, 33724628)
- Glyburide inhibits the reaction [Streptozocin results in increased protein oxidation], in Plasma (PMID 33724628)
- idebenone inhibits the reaction [Streptozocin results in increased protein oxidation], in Heart (PMID 28648635)
- idebenone inhibits the reaction [Streptozocin results in increased protein oxidation], in Placenta (PMID 34175429)
- idebenone inhibits the reaction [[Streptozocin results in increased protein oxidation] which results in increased abundance of 3-nitrotyrosine], in Placenta (PMID 34175429)
- mangiferin inhibits the reaction [Streptozocin results in increased protein oxidation], in Pancreas (PMID 29223569)
- Metformin inhibits the reaction [Streptozocin results in increased protein oxidation], in Brain (PMID 35414346)
- morin inhibits the reaction [Streptozocin results in increased protein oxidation], in Brain (PMID 35414346)
- naringenin inhibits the reaction [Streptozocin results in increased protein oxidation], in Pancreas (PMID 29223569)
- piperlongumine inhibits the reaction [Streptozocin results in increased protein oxidation], in Plasma (PMID 33724628)
- piperlongumine inhibits the reaction [Streptozocin results in increased protein oxidation], in Pancreas (PMID 33724628)
- Plant Extracts inhibits the reaction [Streptozocin results in increased protein oxidation], in Pancreas, Cell Line, Mitochondria (PMID 21799698)
- Propolis inhibits the reaction [[Streptozocin co-treated with Chlorpyrifos] results in increased protein oxidation], in Heart (PMID 31400774)
- [Streptozocin co-treated with Chlorpyrifos] results in increased protein oxidation, in Heart (PMID 31400774)
- [Streptozocin co-treated with geraniol] results in decreased protein oxidation, in Hippocampus, Mitochondria (PMID 24752916)
- [Streptozocin co-treated with Niacinamide] results in increased protein oxidation, in Kidney (PMID 31081965)
- [Streptozocin co-treated with sodium arsenate] results in increased protein oxidation, in Liver (PMID 30144451)
- Streptozocin results in increased protein oxidation, in Retina (PMID 25986969)
- Streptozocin results in increased protein oxidation, in Pancreas, Cell Line, Mitochondria (PMID 21799698)
- Streptozocin results in increased protein oxidation, in Heart (PMID 28648635, 31400774)
- Streptozocin results in increased protein oxidation, in Pancreas (PMID 29223569, 33724628)
- Streptozocin results in increased protein oxidation, in Kidney (PMID 29409856)
- Streptozocin results in increased protein oxidation, in Liver (PMID 30144451, 32864810)
- Streptozocin results in increased protein oxidation, in Sciatic Nerve, Cytosol (PMID 24752916)
- Streptozocin results in increased protein oxidation, in Neocortex (PMID 24752916)
- Streptozocin results in increased protein oxidation, in Cerebellum (PMID 24752916, 37354076)
- Streptozocin results in increased protein oxidation, in Corpus Striatum (PMID 24752916)
- Streptozocin results in increased protein oxidation, in Hippocampus (PMID 24752916)
- Streptozocin results in increased protein oxidation, in Intestine, Small (PMID 31009641)
- Streptozocin results in increased protein oxidation, in Plasma (PMID 33724628)
- Streptozocin results in increased protein oxidation, in Placenta (PMID 34175429)
- Streptozocin results in increased protein oxidation, in Brain (PMID 35414346, 37354076)
- [Streptozocin results in increased protein oxidation] which results in increased abundance of 3-nitrotyrosine, in Placenta (PMID 34175429)
- [Streptozocin results in increased susceptibility to Chlorpyrifos] which results in increased protein oxidation, in Heart (PMID 31400774)
- Zinc inhibits the reaction [Streptozocin results in increased protein oxidation], in Intestine, Small (PMID 31009641)
- [Zinc Sulfate results in increased abundance of Zinc] inhibits the reaction [Streptozocin results in increased protein oxidation], in Liver (PMID 32864810)
- Resveratrol promotes the reaction [Streptozocin results in increased protein phosphorylation], in Liver (PMID 24740756)
- Streptozocin results in increased protein phosphorylation, in Liver (PMID 24740756)
- N-(oxo-5,6-dihydrophenanthridin-2-yl)-N,N-dimethylacetamide hydrochloride inhibits the reaction [Streptozocin results in increased protein poly-ADP-ribosylation], in Sciatic Nerve (PMID 15298348)
- Streptozocin results in increased protein poly-ADP-ribosylation, in Sciatic Nerve (PMID 15298348)
- 4-phenylbutyric acid inhibits the reaction [Streptozocin results in increased protein ubiquitination], in Muscle, Skeletal (PMID 30980806)
- Streptozocin results in increased protein ubiquitination, in Muscle, Skeletal (PMID 30980806)
- [Antagomirs results in decreased expression of MIR140 mRNA] promotes the reaction [Streptozocin results in decreased psychomotor behavior], in Body Regions (PMID 32062618)
- Isoflurane promotes the reaction [Streptozocin results in decreased psychomotor behavior], in Body Regions (PMID 32062618)
- Streptozocin results in decreased psychomotor behavior, in Body Regions (PMID 32062618)
- Streptozocin results in decreased P-type sodium:potassium-exchanging transporter activity, in Liver (PMID 32864810)
- Streptozocin results in decreased P-type sodium:potassium-exchanging transporter activity, in Brain (PMID 37354076)
- Streptozocin results in decreased P-type sodium:potassium-exchanging transporter activity, in Cerebellum (PMID 37354076)
- [Zinc Sulfate results in increased abundance of Zinc] inhibits the reaction [Streptozocin results in decreased P-type sodium:potassium-exchanging transporter activity], in Liver (PMID 32864810)
- Lithium Carbonate affects the reaction [Streptozocin results in decreased pyruvate kinase activity], in Liver (PMID 10700396)
- sodium tungstate(VI) inhibits the reaction [Streptozocin results in decreased pyruvate kinase activity], in Liver (PMID 11357483)
- Streptozocin results in decreased pyruvate kinase activity, in Liver (PMID 10700396, 11357483)
- Resveratrol inhibits the reaction [Streptozocin affects pyruvate metabolic process] (PMID 25050809)
- Streptozocin affects pyruvate metabolic process (PMID 25050809)
- ferulic acid analog inhibits the reaction [Streptozocin results in increased reactive oxygen species biosynthetic process], in Hippocampus, Intracellular Space (PMID 31029786)
- Plant Extracts inhibits the reaction [Streptozocin results in increased reactive oxygen species biosynthetic process], in Pancreas, Cell Line (PMID 21799698)
- Resveratrol inhibits the reaction [Streptozocin results in increased reactive oxygen species biosynthetic process], in Penis (PMID 26006044)
- [Sildenafil Citrate co-treated with Resveratrol] inhibits the reaction [Streptozocin results in increased reactive oxygen species biosynthetic process], in Penis (PMID 26006044)
- Streptozocin results in increased reactive oxygen species biosynthetic process, in Pancreas, Cell Line (PMID 21799698)
- Streptozocin results in increased reactive oxygen species biosynthetic process, in Penis (PMID 26006044)
- Streptozocin results in increased reactive oxygen species biosynthetic process, in Intestine, Small (PMID 31009641)
- Streptozocin results in increased reactive oxygen species biosynthetic process, in Hippocampus, Intracellular Space (PMID 31029786)
- Zinc inhibits the reaction [Streptozocin results in increased reactive oxygen species biosynthetic process], in Intestine, Small (PMID 31009641)
- [Dietary Fats co-treated with Streptozocin] affects reactive oxygen species metabolic process, in Ganglia, Spinal (PMID 35702883)
- [[Dietary Fats co-treated with Streptozocin] affects reactive oxygen species metabolic process] which results in increased abundance of Reactive Oxygen Species, in Ganglia, Spinal (PMID 35702883)
- INS1 protein inhibits the reaction [[Streptozocin affects reactive oxygen species metabolic process] which results in increased abundance of Reactive Oxygen Species], in Heart (PMID 29682576)
- Metformin inhibits the reaction [Streptozocin results in increased reactive oxygen species metabolic process], in Kidney (PMID 24717679)
- repaglinide analog affects the reaction [[[Dietary Fats co-treated with Streptozocin] affects reactive oxygen species metabolic process] which results in increased abundance of Reactive Oxygen Species], in Ganglia, Spinal (PMID 35702883)
- repaglinide inhibits the reaction [[[Dietary Fats co-treated with Streptozocin] affects reactive oxygen species metabolic process] which results in increased abundance of Reactive Oxygen Species], in Ganglia, Spinal (PMID 35702883)
- Streptozocin affects reactive oxygen species metabolic process, in Heart (PMID 29682576)
- Streptozocin affects reactive oxygen species metabolic process, in Kidney (PMID 34039237)
- Streptozocin affects reactive oxygen species metabolic process, in Brain (PMID 37354076, 38706688)
- Streptozocin affects reactive oxygen species metabolic process, in Cerebellum (PMID 37354076)
- [Streptozocin affects reactive oxygen species metabolic process] which results in increased abundance of Reactive Oxygen Species, in Heart (PMID 29682576)
- [Streptozocin affects reactive oxygen species metabolic process] which results in increased abundance of Reactive Oxygen Species, in Kidney (PMID 34039237)
- [Streptozocin affects reactive oxygen species metabolic process] which results in increased abundance of Reactive Oxygen Species, in Brain (PMID 37354076, 38706688)
- [Streptozocin affects reactive oxygen species metabolic process] which results in increased abundance of Reactive Oxygen Species, in Cerebellum (PMID 37354076)
- Streptozocin results in increased reactive oxygen species metabolic process, in Kidney (PMID 24717679)
- Enalapril inhibits the reaction [Streptozocin results in increased regulation of blood pressure], in Cardiovascular System (PMID 11711510)
- INS1 protein inhibits the reaction [Streptozocin results in decreased regulation of blood pressure], in Cardiovascular System (PMID 3525850)
- [Sodium co-treated with Streptozocin] results in increased regulation of blood pressure, in Cardiovascular System (PMID 17675792)
- Streptozocin affects regulation of blood pressure, in Cardiovascular System (PMID 132978)
- Streptozocin inhibits the reaction [Acetylcholine results in decreased regulation of blood pressure], in Cardiovascular System (PMID 132978)
- Streptozocin inhibits the reaction [Isoproterenol results in decreased regulation of blood pressure], in Cardiovascular System (PMID 132978)
- Streptozocin inhibits the reaction [Norepinephrine results in increased regulation of blood pressure], in Cardiovascular System (PMID 132978)
- Streptozocin results in decreased regulation of blood pressure, in Cardiovascular System (PMID 11240445, 3525850)
- Streptozocin results in increased regulation of blood pressure, in Cardiovascular System (PMID 11711510)
- Butyric Acid inhibits the reaction [[Dietary Fats co-treated with Streptozocin] affects regulation of cell size], in Adipose Tissue, Adipocytes (PMID 27270450)
- [Dietary Fats co-treated with Streptozocin] affects regulation of cell size, in Adipose Tissue, Adipocytes (PMID 27270450)
- Metformin inhibits the reaction [[Dietary Fats co-treated with Streptozocin] affects regulation of cell size], in Adipose Tissue, Adipocytes (PMID 27270450)
- [Plant Preparations co-treated with Minerals co-treated with ferric oxide co-treated with Zinc Oxide] inhibits the reaction [Streptozocin affects regulation of glomerular filtration], in Kidney (PMID 22116744)
- Streptozocin affects regulation of glomerular filtration, in Kidney (PMID 22116744)
- [Fructose co-treated with Streptozocin] results in increased regulation of glucose-6-phosphatase activity, in Testis (PMID 33823243)
- Metformin inhibits the reaction [[Fructose co-treated with Streptozocin] results in increased regulation of glucose-6-phosphatase activity], in Testis (PMID 33823243)
- vanillin inhibits the reaction [[Fructose co-treated with Streptozocin] results in increased regulation of glucose-6-phosphatase activity], in Testis (PMID 33823243)
- Carnitine inhibits the reaction [Streptozocin promotes the reaction [Dobutamine results in increased regulation of heart rate]], in Heart (PMID 16423284)
- Diosgenin inhibits the reaction [Streptozocin affects regulation of heart rate], in Cardiovascular System (PMID 35305976)
- Streptozocin affects regulation of heart rate, in Heart (PMID 29181404)
- Streptozocin affects regulation of heart rate, in Cardiovascular System (PMID 35305976)
- Streptozocin inhibits the reaction [Isoproterenol results in increased regulation of heart rate], in Heart (PMID 132978)
- Streptozocin promotes the reaction [Dobutamine results in increased regulation of heart rate], in Heart (PMID 16423284)
- Streptozocin results in decreased regulation of heart rate, in Heart (PMID 132978)
- Curcumin inhibits the reaction [Streptozocin affects regulation of mitochondrial membrane potential], in Pancreas (PMID 25541178)
- ferulic acid analog inhibits the reaction [Streptozocin affects regulation of mitochondrial membrane potential], in Hippocampus, Intracellular Space (PMID 31029786)
- Pentoxifylline inhibits the reaction [Streptozocin affects regulation of mitochondrial membrane potential], in Ganglia, Spinal, Neurons, Mitochondria (PMID 37431890)
- Plant Extracts inhibits the reaction [Streptozocin affects regulation of mitochondrial membrane potential], in Pancreas, Cell Line, Mitochondria (PMID 21799698)
- [Rolipram co-treated with Pentoxifylline] inhibits the reaction [Streptozocin affects regulation of mitochondrial membrane potential], in Ganglia, Spinal, Neurons, Mitochondria (PMID 37431890)
- Rolipram inhibits the reaction [Streptozocin affects regulation of mitochondrial membrane potential], in Ganglia, Spinal, Neurons, Mitochondria (PMID 37431890)
- Streptozocin affects regulation of mitochondrial membrane potential, in Pancreas (PMID 25541178)
- Streptozocin affects regulation of mitochondrial membrane potential, in Hippocampus, Mitochondria (PMID 22940631)
- Streptozocin affects regulation of mitochondrial membrane potential, in Pancreas, Cell Line, Mitochondria (PMID 21799698)
- Streptozocin affects regulation of mitochondrial membrane potential, in Hippocampus, Intracellular Space (PMID 31029786)
- Streptozocin affects regulation of mitochondrial membrane potential, in Ganglia, Spinal, Neurons, Mitochondria (PMID 37431890)
- Gangliosides inhibits the reaction [Streptozocin results in decreased regulation of organ growth], in Sciatic Nerve (PMID 2452237)
- Streptozocin results in decreased regulation of organ growth, in Sciatic Nerve (PMID 2452237)
- Streptozocin results in decreased regulation of organ growth, in Muscle, Skeletal (PMID 18229453)
- Streptozocin results in decreased regulation of organ growth, in Adipose Tissue (PMID 18549673)
- Streptozocin results in decreased regulation of organ growth, in Prostate (PMID 21215763)
- Streptozocin results in increased regulation of organ growth, in Urinary Bladder (PMID 8371420)
- Streptozocin results in increased regulation of organ growth, in Liver (PMID 9522273)
- Testosterone inhibits the reaction [Streptozocin results in decreased regulation of organ growth], in Prostate (PMID 21215763)
- Resveratrol inhibits the reaction [Streptozocin affects regulation of oxygen metabolic process] (PMID 25050809)
- Streptozocin affects regulation of oxygen metabolic process (PMID 25050809)
- Resveratrol inhibits the reaction [Streptozocin affects regulation of protein kinase activity], in Muscles (PMID 23786522)
- Streptozocin affects regulation of protein kinase activity, in Muscles (PMID 23786522)
- Streptozocin affects regulation of protein kinase B signaling, in Muscles (PMID 23786522)
- Bilirubin inhibits the reaction [[Streptozocin co-treated with Dietary Fats] affects regulation of urine volume], in Urine (PMID 37054934)
- diphenyldiselenide inhibits the reaction [Streptozocin affects regulation of urine volume], in Urine (PMID 33639173)
- Metformin inhibits the reaction [Streptozocin affects regulation of urine volume], in Urine (PMID 33639173)
- Streptozocin affects regulation of urine volume, in Urine (PMID 33639173)
- [Streptozocin co-treated with Dietary Fats] affects regulation of urine volume, in Urine (PMID 37054934)
- Curcumin inhibits the reaction [Streptozocin results in decreased release of cytochrome c from mitochondria], in Pancreas (PMID 25541178)
- ferulic acid analog inhibits the reaction [Streptozocin results in increased release of cytochrome c from mitochondria], in Hippocampus (PMID 31029786)
- Pentoxifylline inhibits the reaction [Streptozocin results in increased release of cytochrome c from mitochondria], in Ganglia, Spinal, Neurons, Mitochondria (PMID 37431890)
- Plant Extracts inhibits the reaction [Streptozocin results in increased release of cytochrome c from mitochondria], in Pancreas, Cell Line, Mitochondria (PMID 21799698)
- [Rolipram co-treated with Pentoxifylline] inhibits the reaction [Streptozocin results in increased release of cytochrome c from mitochondria], in Ganglia, Spinal, Neurons, Mitochondria (PMID 37431890)
- Rolipram inhibits the reaction [Streptozocin results in increased release of cytochrome c from mitochondria], in Ganglia, Spinal, Neurons, Mitochondria (PMID 37431890)
- Streptozocin results in decreased release of cytochrome c from mitochondria, in Pancreas (PMID 25541178)
- Streptozocin results in increased release of cytochrome c from mitochondria, in Pancreas, Cell Line, Mitochondria (PMID 21799698)
- Streptozocin results in increased release of cytochrome c from mitochondria, in Hippocampus (PMID 31029786)
- Streptozocin results in increased release of cytochrome c from mitochondria, in Ganglia, Spinal, Neurons, Mitochondria (PMID 37431890)
- Streptozocin inhibits the reaction [Clonidine results in increased renal sodium excretion], in Kidney (PMID 1999276)
- Streptozocin results in increased renal sodium excretion, in Kidney Tubules (PMID 2819817)
- Phycocyanin inhibits the reaction [Streptozocin affects response to environmental enrichment] (PMID 32805344)
- Rivastigmine inhibits the reaction [Streptozocin affects response to environmental enrichment] (PMID 32805344)
- Streptozocin affects response to environmental enrichment (PMID 32805344)
- Streptozocin results in decreased response to heat, in Muscle, Skeletal (PMID 18229453)
- Streptozocin results in increased response to heat, in Heart (PMID 18229453)
- Streptozocin results in increased response to heat, in Kidney (PMID 18229453)
- Streptozocin results in increased response to heat, in Liver (PMID 18229453)
- [Streptozocin co-treated with Niacinamide co-treated with Dietary Fats] results in decreased response to insulin, in Liver (PMID 25849131)
- [Streptozocin results in increased response to ischemia] results in increased susceptibility to [Oxygen deficiency co-treated with Blood Glucose deficiency], in Myocytes, Cardiac (PMID 30611788)
- Acetylcysteine inhibits the reaction [Streptozocin results in increased response to oxidative stress] (PMID 17270171)
- Acetylcysteine inhibits the reaction [Streptozocin results in increased response to oxidative stress], in Sciatic Nerve (PMID 19840221)
- allyl methyl sulfide inhibits the reaction [Streptozocin results in increased response to oxidative stress], in Serum (PMID 30318971)
- [Ascorbic Acid co-treated with Deferoxamine] inhibits the reaction [Streptozocin results in increased response to oxidative stress], in Plasma (PMID 7797090)
- [Ascorbic Acid co-treated with Deferoxamine] inhibits the reaction [Streptozocin results in increased response to oxidative stress], in Urine (PMID 7797090)
- [Ascorbic Acid co-treated with Deferoxamine] inhibits the reaction [Streptozocin results in increased response to oxidative stress], in Erythrocytes (PMID 7797090)
- Atorvastatin inhibits the reaction [Streptozocin results in increased response to oxidative stress], in Endothelium, Vascular (PMID 16841179)
- Atorvastatin inhibits the reaction [Streptozocin results in increased response to oxidative stress], in Heart (PMID 17589825)
- Bilirubin inhibits the reaction [Streptozocin results in increased response to oxidative stress], in Insulin-Secreting Cells, Cell Line, Tumor (PMID 21139377)
- Chlorpyrifos inhibits the reaction [Streptozocin affects response to oxidative stress], in Heart (PMID 31400774)
- Chlorpyrifos inhibits the reaction [[Streptozocin affects response to oxidative stress] which results in decreased abundance of Sulfhydryl Compounds], in Heart (PMID 31400774)
- Diltiazem inhibits the reaction [Streptozocin results in increased response to oxidative stress], in Kidney (PMID 15957552)
- Enalapril inhibits the reaction [Streptozocin results in increased response to oxidative stress], in Heart (PMID 11711510)
- Enalapril inhibits the reaction [Streptozocin results in increased response to oxidative stress], in Kidney (PMID 11711510)
- fullerene C60 inhibits the reaction [Streptozocin results in increased response to oxidative stress] (PMID 21163323)
- INS protein inhibits the reaction [Streptozocin results in increased response to oxidative stress], in Plasma (PMID 7797090)
- INS protein inhibits the reaction [Streptozocin results in increased response to oxidative stress], in Urine (PMID 7797090)
- INS protein inhibits the reaction [Streptozocin results in increased response to oxidative stress], in Erythrocytes (PMID 7797090)
- L 783281 inhibits the reaction [Streptozocin results in increased response to oxidative stress], in Endothelium, Vascular (PMID 16841179)
- Melatonin inhibits the reaction [Streptozocin results in increased response to oxidative stress], in Blood (PMID 11589752)
- Plant Extracts inhibits the reaction [Streptozocin results in increased response to oxidative stress], in Pancreas (PMID 15720789)
- Plant Extracts inhibits the reaction [Streptozocin results in increased response to oxidative stress] (PMID 24140466)
- [Propolis co-treated with Streptozocin] affects response to oxidative stress, in Heart (PMID 31400774)
- [[Propolis co-treated with Streptozocin] affects response to oxidative stress] which results in decreased abundance of Sulfhydryl Compounds, in Heart (PMID 31400774)
- [Propolis co-treated with Streptozocin co-treated with Chlorpyrifos] affects response to oxidative stress, in Heart (PMID 31400774)
- [[Propolis co-treated with Streptozocin co-treated with Chlorpyrifos] affects response to oxidative stress] which results in decreased abundance of Sulfhydryl Compounds, in Heart (PMID 31400774)
- Resveratrol affects the reaction [Streptozocin affects response to oxidative stress] (PMID 25050809)
- Resveratrol inhibits the reaction [Streptozocin affects response to oxidative stress], in Muscles (PMID 23786522)
- Streptozocin affects response to oxidative stress (PMID 25050809)
- Streptozocin affects response to oxidative stress, in Muscles (PMID 23786522)
- Streptozocin affects response to oxidative stress, in Heart (PMID 31400774)
- [Streptozocin affects response to oxidative stress] which results in decreased abundance of Sulfhydryl Compounds, in Heart (PMID 31400774)
- [Streptozocin co-treated with Chlorpyrifos] affects response to oxidative stress, in Heart (PMID 31400774)
- [[Streptozocin co-treated with Chlorpyrifos] affects response to oxidative stress] which results in decreased abundance of Sulfhydryl Compounds, in Heart (PMID 31400774)
- Streptozocin inhibits the reaction [Chlorpyrifos affects response to oxidative stress], in Heart (PMID 31400774)
- Streptozocin inhibits the reaction [[Chlorpyrifos affects response to oxidative stress] which results in decreased abundance of Sulfhydryl Compounds], in Heart (PMID 31400774)
- Streptozocin inhibits the reaction [Lipopolysaccharides results in increased response to oxidative stress], in Liver (PMID 9522273)
- Streptozocin inhibits the reaction [Streptozocin results in increased response to oxidative stress], in Liver (PMID 9522273)
- Streptozocin results in increased response to oxidative stress (PMID 17270171, 18549673, 21139377)
- Streptozocin results in increased response to oxidative stress, in Plasma (PMID 7797090)
- Streptozocin results in increased response to oxidative stress, in Urine (PMID 7797090)
- Streptozocin results in increased response to oxidative stress, in Erythrocytes (PMID 7797090)
- Streptozocin results in increased response to oxidative stress, in Liver (PMID 11711510, 16289604, 9522273)
- Streptozocin results in increased response to oxidative stress, in Kidney (PMID 11711510, 15957552, 16289604)
- Streptozocin results in increased response to oxidative stress, in Pancreas (PMID 15720789)
- Streptozocin results in increased response to oxidative stress, in Endothelium, Vascular (PMID 16841179)
- Streptozocin results in increased response to oxidative stress, in Heart (PMID 11711510, 17589825)
- Streptozocin results in increased response to oxidative stress, in Cell Line, Tumor (PMID 21139377)
- Streptozocin results in increased response to oxidative stress, in Sciatic Nerve (PMID 19840221)
- Streptozocin results in increased response to oxidative stress, in Blood (PMID 11589752)
- Streptozocin results in increased response to oxidative stress, in Testis (PMID 16752005)
- Streptozocin results in increased response to oxidative stress, in Serum (PMID 30318971)
- [Vitamin E co-treated with Ascorbic Acid] inhibits the reaction [Streptozocin results in increased response to oxidative stress] (PMID 18549673)
- benphothiamine inhibits the reaction [Streptozocin results in decreased retina blood vessel maintenance], in Capillaries (PMID 12592403)
- Streptozocin results in decreased retina blood vessel maintenance, in Capillaries (PMID 12592403)
- scutellarin affects the reaction [Streptozocin affects retina homeostasis], in Retina (PMID 37081038)
